Cholesterol 7-alpha-monooxygenase (CYP7A1, UniProt P22680)

Organism: Homo sapiens
Cofactors: Heme
EC: 1.14.13.17

Function
Catalyzes a rate-limiting step in cholesterol catabolism and bile acid biosynthesis by introducing a hydrophilic moiety at position 7 of cholesterol. Important for cholesterol homeostasis.

Reactions catalysed
Cholesterol + NADPH + Oxygen => 7a-Hydroxycholesterol + NADP + Water
27-Hydroxycholesterol + NADPH + Oxygen => 7-a,27-Dihydroxycholesterol + NADP + Water

Reactions it takes part in
 => Hydroxymethylglutaryl-CoA synthase, mitochondrial + NADP-dependent malic enzyme + Cholesterol 7-alpha-monooxygenase + 7-alpha-hydroxycholest-4-en-3-one 12-alpha-hydroxylase + Sterol 26-hydroxylase, mitochondrial + Lipoprotein lipase + Long-chain-fatty-acid--CoA ligase 1 + Peroxisomal bifunctional enzyme + Cytochrome P450 4A11 + Non-specific lipid-transfer protein + Peroxisomal acyl-coenzyme A oxidase 2 + Carnitine O-palmitoyltransferase 2, mitochondrial + Long-chain specific acyl-CoA dehydrogenase, mitochondrial + Medium-chain specific acyl-CoA dehydrogenase, mitochondrial

Regulation
Nuclear receptor subfamily 0 group B member 2 inhibits (-) Cholesterol 7-alpha-monooxygenase